Reaction: 9,10-Dihydroxybenzo[a]pyrene + O2 = cis-4-(8-Hydroxypyren-7-yl)-2-oxobut-3-enoate
Mass and charge balanced.
Compounds:
- 9,10-Dihydroxybenzo[a]pyrene (MNXM10462; chebi:81629), C20H12O2, charge 0, SMILES OC1=C(O)C2=C(C=C1)C=C1C=CC3=CC=CC4=CC=C2C1=C34
- O2 (MNXM735438; chebi:15379), O2, charge 0, SMILES O=O
- cis-4-(8-Hydroxypyren-7-yl)-2-oxobut-3-enoate (MNXM8429; chebi:81623), C20H12O4, charge 0, SMILES O=C(O)C(=O)/C=C\C1=CC2=CC=C3C=CC=C4C=CC(=C1O)C2=C43

The same reaction in each source database:
- KEGG: 9,10-Dihydroxybenzo[a]pyrene + Oxygen <=> cis-4-(8-Hydroxypyren-7-yl)-2-oxobut-3-enoate
- ModelSEED: O2 + 9,10-Dihydroxybenzo[a]pyrene = H+ + cis-4-(8-Hydroxypyren-7-yl)-2-oxobut-3-enoate

Names: 9,10-dihydroxybenzo[a]pyrene:oxygen 10,10a-oxidoreductase (decyclizing); R09184
EC numbers: 1.13.11.-
Source identifiers: KEGG R09184, ModelSEED rxn16046
MetaNetX MNXR112621
